# yvmC to cypX operon

Organism: Bacillus subtilis 168
Source: SubtiWiki

Genes in order:
1. yvmC (BSU_35070): cyclodipeptide synthase
2. cypX (BSU_35060): cytochrome P450, cyclo-l-leucyl-l-leucyl dipeptide oxidase

Repressed by: abrB, pchR, scoC
